Pathway: pentose phosphate pathway
Organism: Yersinia pseudotuberculosis serotype O:1b (strain IP 31758)

Class: Carbohydrate degradation

Sub-pathway: D-glyceraldehyde 3-phosphate and beta-D-fructose 6-phosphate from D-ribose 5-phosphate and D-xylulose 5-phosphate (non-oxidative stage)
Step 2 of 3: Transaldolase, gene tal (YpsIP31758_3472), UniProt A7FME9, EC 2.2.1.2
  D-sedoheptulose 7-phosphate + D-glyceraldehyde 3-phosphate = D-erythrose 4-phosphate + beta-D-fructose 6-phosphate [RHEA:17053]
  Location: Cytoplasm
  Evidence for the pathway: by sequence model

Sub-pathway: D-ribulose 5-phosphate from D-glucose 6-phosphate (oxidative stage)
Step 2 of 3: 6-phosphogluconolactonase, gene pgl (YpsIP31758_2846), UniProt A7FKN1, EC 3.1.1.31
  6-phospho-D-glucono-1,5-lactone + H2O = 6-phospho-D-gluconate + H(+) [RHEA:12556]
  Evidence for the pathway: by sequence model
